RHEA:43704: tetradecanoate + ATP + H(+) = tetradecanoyl-AMP + diphosphate

Left side:
- tetradecanoate: CHEBI:30807; formula C14H27O2, charge -1; SMILES CCCCCCCCCCCCCC(=O)[O-]
- ATP [ATP(4−)]: CHEBI:30616; formula C10H12N5O13P3, charge -4; SMILES Nc1ncnc2c1ncn2[C@@H]1O[C@H](COP(=O)([O-])OP(=O)([O-])OP(=O)([O-])[O-])[C@@H](O)[C@H]1O
- H(+) [hydron]: CHEBI:15378; formula H, charge 1; SMILES [H+]
Right side:
- tetradecanoyl-AMP [tetradecanoyl-AMP(1−)]: CHEBI:83626; formula C24H39N5O8P, charge -1; SMILES CCCCCCCCCCCCCC(=O)OP(=O)([O-])OC[C@H]1O[C@@H](n2cnc3c(N)ncnc32)[C@H](O)[C@@H]1O
- diphosphate [diphosphate(3−)]: CHEBI:33019; formula HO7P2, charge -3; SMILES O=P([O-])([O-])OP(=O)([O-])O
Reaction SMILES (left to right): CCCCCCCCCCCCCC(=O)[O-].NC1=NC=NC2=C1N=CN2[C@@H]1O[C@H](COP(=O)([O-])OP(=O)([O-])OP(=O)([O-])[O-])[C@@H](O)[C@H]1O.[H+]>>CCCCCCCCCCCCCC(=O)OP(=O)([O-])OC[C@H]1O[C@@H](N2C=NC3=C2N=CN=C3N)[C@H](O)[C@@H]1O.O=P([O-])([O-])OP(=O)([O-])O
Status: approved, chemically balanced.
Comment: RHEA:43704 part of RHEA:64888
Specific form of: a long-chain fatty acid + ATP + H(+) = a long-chain fatty acyl-AMP + diphosphate (RHEA:52336)

Enzymes curated in Swiss-Prot (4 proteins, 3 organisms):
- Mycobacterium marinum (strain ATCC BAA-535 / M): fadD32, Long-chain-fatty-acid--AMP ligase FadD32 (B2HMK0; physiological direction left-to-right; experimental; PMID:26900152)
- Mycobacterium tuberculosis (strain ATCC 25618 / H37Rv): fadD32, Long-chain-fatty-acid--AMP ligase FadD32 (O53580; physiological direction left-to-right; experimental; PMID:19477415, PMID:26900152); fadD10, Medium/long-chain-fatty-acid--[acyl-carrier-protein] ligase FadD10 (P9WQ55; physiological direction left-to-right; curator inference; PMID:23625916)
- Mycolicibacterium smegmatis (strain ATCC 700084 / mc(2)155) (Mycobacterium smegmatis): fadD32, Long-chain-fatty-acid--AMP ligase FadD32 (A0R618; physiological direction left-to-right; experimental; PMID:23364516, PMID:26900152)

Literature: PMID:23625916, PMID:19477415
